Plekha2 (MGI:MGI:1928144)
GO-CAM causal activity model. Organism: Mus musculus.

Annotated activities:
- Plekha2 has phosphatidylinositol-3,4-bisphosphate binding [direct assay: PMID 11001876]